A biosynthetic gene cluster
Organism: Aphanizomenon sp. 10E6 (NCBI taxon 459664)
Biosynthetic class: NRPS, Type I; PKS
Locus: GQ385961.1
Annotation: completeness unknown, quality questionable.

Genes, in cluster order
- ADF88266.1: RNA-binding S1 domain-containing protein
- ADF88267.1: oxidoreductase alpha subunit. predicted role: biosynthetic, additional
- ADF88268.1: transposase
- ADF88269.1: hypothetical protein
- cyrJ (ADF88270.1): putative sulfotransferase
- cyrH (ADF88271.1): aminohydrolase
- cyrK (ADF88272.1): multidrug exporter MatE. predicted role: transport
- cyrI (ADF88273.1): proline dioxygenase-like protein
- cyrG (ADF88274.1): putative uracil ring formation
- cyrF (ADF88275.1): polyketide synthase. predicted role: biosynthetic; domain order PKS_KS(Hybrid-KS) - PKS_AT - PKS_PP
- cyrD (ADF88276.1): polyketide synthase. predicted role: biosynthetic; domain order PKS_KS(Hybrid-KS) - PKS_AT - PKS_DH2 - PKS_KR - PKS_PP
- cyrC (ADF88277.1): polyketide synthase. predicted role: biosynthetic; domain order PKS_KS(Hybrid-KS) - PKS_AT - PKS_KR - PKS_PP
- cyrA (ADF88278.1): amidinotransferase
- cyrB (ADF88279.1): mixed NRPS/PKS. predicted role: biosynthetic; domain order AMP-binding - PCP - PKS_KS(Hybrid-KS) - PKS_AT - PKS_DH2 - cMT - PKS_KR - PKS_PP
- cyrE (ADF88280.1): polyketide synthase. predicted role: biosynthetic; domain order PKS_KS(Hybrid-KS) - PKS_AT - PKS_DH2 - PKS_KR - PKS_PP
- ADF88281.1: hypothetical protein
- ADF88282.1: hypothetical protein
- ADF88283.1: hypothetical protein
- ADF88284.1: hypothetical protein
- ADF88285.1: hypothetical protein
- ADF88286.1: hypothetical protein
- ADF88287.1: putative nucleotidyl transferase. predicted role: biosynthetic, additional; domains NTP_transf_3
- ADF88288.1: putative cell envelope-like transcriptional attenuator
- ADF88289.1: pentapeptide repeat-containing protein
- ADF88290.1: putative integral membrane protein MviN

References: PMID 20430808

This cluster makes cylindrospermopsin (MIBiG BGC0000981).

Compounds
- cylindrospermopsin: C15H21N5O7S, 415.1162 Da; SMILES C[C@H]1[C@H](C[C@@H]2C[C@@H](NC3=NC[C@H]1N23)[C@@H](C4=CC(=O)NC(=O)N4)O)OS(=O)(=O)O; database ids pubchem:115005